Pathway figure: Proteome Analysis of Camellia nitidissima Chi Revealed Its Role in Colon Cancer Through the Apoptosis and Ferroptosis Pathway
Paper: Proteome Analysis of Camellia nitidissima Chi Revealed Its Role in Colon Cancer Through the Apoptosis and Ferroptosis Pathway. Yiwei Chen, et al. Front Oncol. 2021;11:727130. PMC8630681, F8
Text mining of the figure suggests these Homo sapiens genes: TF, HMOX1, FER, SLC3A2, GPX4

Caption: Mechanism diagram of cell death induced by CNC extract through the apoptosis and ferroptosis pathway.
